Drug: Apalcillin sodium (USAN)
KEGG drug D02415

[Properties]
  Formula: C25H22N5O6S. Na
  Exact mass: 543.1188
  Mol weight: 543.53

[Efficacy]
  Antibacterial, Cell wall biosynthesis inhibitor

[Targets]
  penicillin binding protein

[Pathways of the targets]
  Peptidoglycan biosynthesis (ko00550)

[Interactions]
  Drug interaction

[Class]
  Antibacterial
  DG01710  beta-Lactam antibiotic
  DG01713  Penicillin skeleton group
  DG01480  Penicillin

[Classification]
  Drug groups > Antibacterial > DG01710  beta-Lactam antibiotic > DG01713  Penicillin skeleton group > DG01480  Penicillin
  Antimicrobials > Antibacterials > Cell wall biosynthesis inhibitor, beta-lactam > Other penicillin
  Antimicrobials abbreviations > Antibacterials > Cell wall biosynthesis inhibitor, beta-lactam > Other penicillin

[Comment]
  beta-Lactam, penicillin

[Cross-references]
  CAS: 58795-03-2
  PubChem: 7849473
  ChEBI: 51697
  LigandBox: D02415
  J-GLOBAL: J28.633H
